MNXR189397: glycine:acceptor oxidoreductase (cyanide-forming)

Reaction: 2 AH2 (MNXM1102421) + CO2 (MNXM13) + hydrogen cyanide (MNXM727657) = glycine (MNXM29) + 2 A (MNXM35)
Not balanced or not checked.
Compounds:
- AH2 (MNXM1102421; seedM:cpd11610)
- CO2 (MNXM13; chebi:16526), CO2, charge 0, SMILES O=C=O
- hydrogen cyanide (MNXM727657; chebi:18407), CHN, charge 0, SMILES [H]C#N
- glycine (MNXM29; chebi:57305), C2H5NO2, charge 0, SMILES [NH3+]CC(=O)[O-]
- A (MNXM35; chebi:13193), H4*, charge 0, SMILES [H][*]([H])([H])[H]
EC numbers: 1.4.99.5 (glycine dehydrogenase (cyanide-forming))

The same reaction in each source database:
- ModelSEED rxn06951 (glycine:acceptor oxidoreductase (cyanide-forming); R00374; glycine:acceptor oxidoreductase (hydrogen-cyanide-forming)): Glycine + 2 A = CO2 + HCN + 2 AH2
- ModelSEED rxn15549 (glycine:acceptor oxidoreductase (hydrogen-cyanide-forming); R05704; glycine:acceptor oxidoreductase (cyanide-forming)): Glycine + 2 A = CO2 + HCN + 2 AH2
